A KEGG ortholog group

Diseases
* Autosomal dominant slowed nerve conduction velocity (H02649)

Functional classification
* KEGG Orthology (KO) > Brite Hierarchies > Protein families: genetic information processing > Membrane trafficking
* KEGG Orthology (KO) > Brite Hierarchies > Protein families: genetic information processing > Chromosome and associated proteins
* Membrane trafficking > Others > Rho GTPase associated proteins > Rho guanine nucleotide exchange factors (GEFs)
* Chromosome and associated proteins > Eukaryotic type > Centrosome formation proteins > Centrosome duplication proteins > Other centrosome duplication proteins

The ortholog described above: Rho guanine nucleotide exchange factor 10
KEGG ortholog K16727
Symbol: ARHGEF10

Genes in model organisms
* Homo sapiens (human): ARHGEF10L, ARHGEF10
* Mus musculus (house mouse): Arhgef10, Arhgef10l
* Drosophila melanogaster (fruit fly): CG43658
* Rattus norvegicus (rat): Arhgef10, Arhgef10l
* Danio rerio (zebrafish): arhgef10, arhgef10lb, arhgef10la

Cross-references
* GO: 0005089

References
* Aoki T et al. Regulation of mitotic spindle formation by the RhoA guanine nucleotide exchange factor ARHGEF10. BMC Cell Biol 10:56 (2009) doi:10.1186/1471-2121-10-56
* Verhoeven K et al. Slowed conduction and thin myelination of peripheral nerves associated with mutant rho Guanine-nucleotide exchange factor 10. Am J Hum Genet 73:926-32 (2003) doi:10.1086/378159
